Pathway figure: Application of MoVE to a core model for Alpha-ketoglutarate (AKG) production
Paper: MoVE identifies metabolic valves to switch between phenotypic states. Naveen Venayak, et al. Nat Commun. 2018;9:5332. PMC6294006, F3

Caption: Application of MoVE to a core model for α-ketoglutarate (AKG) production. Line thickness is proportional to pathway flux, metabolites highlighted in blue are biomass precursors. a Wild-type flux distribution of the E. coli core model. Aerobically grown wild-type E. coli is known to partition flux between glycolysis and the pentose phosphate pathway, with a fully active tricarboxylic acid (TCA) cycle and respiratory chain, leading to maximal biomass yield and growth rate. b Flux-distribution with identified knockouts applied. Following knockout of the predicted reactions and associated genes: pyruvate kinase (PYK, pykAF), succinyl-CoA synthetase (SUCOAS, sucA), glutamate synthase (GLUSy, gltB), and malate dehydrogenase (MDH, mdh), flux is partitioned toward the pentose phosphate pathway from glycolysis, and flux through the TCA cycle is redirected through the glyoxylate shunt, marginally impacting the maximum biomass yield. c Flux-distribution after eliminating flux through knockouts and valves, achieving maximal AKG yield
